An enzyme

[Reaction]
UDP-alpha-D-glucuronate + N-acetyl-alpha-D-glucosaminyl-(1->4)-beta-D-glucuronosyl-proteoglycan = UDP + beta-D-glucuronosyl-(1->4)-N-acetyl-alpha-D-glucosaminyl-(1->4)-beta-D-glucuronosyl-proteoglycan

[Reactions in KEGG]
UDP-D-glucuronate + G00162 <=> UDP + G00163 (R05935)
UDP-glucuronate + N-Acetyl-alpha-D-glucosaminyl-(1->4)-beta-D-glucuronosylproteoglycan <=> UDP + beta-D-Glucuronosyl-(1->4)-N-acetyl-alpha-D-glucosaminyl-(1->4)-beta-D-glucuronosylproteoglycan (R07335)
G00164 + UDP-D-glucuronate <=> G00165 + UDP (R10138)

[Substrates]
UDP-alpha-D-glucuronate; N-acetyl-alpha-D-glucosaminyl-(1->4)-beta-D-glucuronosyl-proteoglycan

[Products]
UDP; beta-D-glucuronosyl-(1->4)-N-acetyl-alpha-D-glucosaminyl-(1->4)-beta-D-glucuronosyl-proteoglycan

[Pathways]
Glycosaminoglycan biosynthesis - heparan sulfate / heparin (map00534)
Metabolic pathways (map01100)

This enzyme is N-acetylglucosaminyl-proteoglycan 4-beta-glucuronosyltransferase.
EC 2.4.1.225
Class: Transferases > Glycosyltransferases > Hexosyltransferases
Systematic name: UDP-alpha-D-glucuronate:N-acetyl-alpha-D-glucosaminyl-(1->4)-beta-D-glucuronosyl-proteoglycan 4-beta-glucuronosyltransferase
Also called: N-acetylglucosaminylproteoglycan beta-1,4-glucuronyltransferase; heparan glucuronyltransferase II

[Comment]
Involved in the biosynthesis of heparin and heparan sulfate. Some forms of the human enzyme (particularly the enzyme complex encoded by the EXT1 and EXT2 genes) act as bifunctional glycosyltransferases, which also have the glucuronosyl-N-acetylglucosaminyl-proteoglycan 4-alpha-N-acetylglucosaminyltransferase (EC 2.4.1.224) activity required for the synthesis of the heparan sulfate disaccharide repeats.

[Orthologs]
glucuronyl/N-acetylglucosaminyl transferase EXT2 (EXT2, K02367): human EXT2
glucuronyl/N-acetylglucosaminyl transferase EXT1 (EXT1, K02366): human EXT1

[History]
EC 2.4.1.225 created 2002

[References]
Senay C et al. The EXT1/EXT2 tumor suppressors: catalytic activities and role in heparan sulfate biosynthesis. EMBO Rep 1:282-6 (2000) PMID:11256613
Lind T et al. The putative tumor suppressors EXT1 and EXT2 are glycosyltransferases required for the biosynthesis of heparan sulfate. J Biol Chem 273:26265-8 (1998) PMID:9756849
